MNXR134021: reaction in the MetaNetX namespace

Reaction: N-Succinyl-D-isoleucine = N-Succinyl-L-isoleucine
Not balanced or not checked.
EC numbers: 5.1.1

The same reaction in each source database:
- SABIO-RK 9811: N-Succinyl-L-isoleucine = N-Succinyl-D-isoleucine
